Organism: Mus musculus
Source: CORUM 5.0

Subunits:
- Gab2
- Grb2
- Pik3r1
- Ptpn11
- Ret
- Shc1

Complex: Grb2-Gab2-cRET-Shc-P85PI3K-Shp2 complex